2-benzoquinone
Mus musculus, Comparative Toxicogenomics Database, MeSH C025225

2-benzoquinone affects the localization of protein:
- Ahr (PMID 26558468)

Interactions in context:
- [2-benzoquinone co-treated with 1,4-naphthoquinone] affects the localization of AHR protein (PMID 26558468)
